Organism: Shouchella clausii (strain KSM-K16) (Alkalihalobacillus clausii)

Sub-pathway: UDP from UMP (UMPK route)
Step 1 of 1: Uridylate kinase, gene pyrH (ABC2240), UniProt Q5WFT0, EC 2.7.4.22
  UMP + ATP = UDP + ADP [RHEA:24400]
  Regulation: Allosterically activated by GTP. Inhibited by UTP.
  Location: Cytoplasm
  Function: Catalyzes the reversible phosphorylation of UMP to UDP.
  Evidence for the pathway: by sequence model

Sub-pathway: CTP from UDP
Step 2 of 2: CTP synthase, gene pyrG (ABC3886), UniProt Q5WB43, EC 6.3.4.2
  UTP + L-glutamine + ATP + H2O = CTP + L-glutamate + ADP + phosphate + 2 H(+) [RHEA:26426]
  L-glutamine + H2O = L-glutamate + NH4(+) [RHEA:15889]
  UTP + NH4(+) + ATP = CTP + ADP + phosphate + 2 H(+) [RHEA:16597]
  Regulation: Allosterically activated by GTP, when glutamine is the substrate; GTP has no effect on the reaction when ammonia is the substrate. The allosteric effector GTP functions by stabilizing the protein conformation that binds the tetrahedral intermediate(s) formed during glutamine hydrolysis. Inhibited by the product CTP, via allosteric rather than competitive inhibition.
  Evidence for the pathway: by sequence model

Pathway: CTP biosynthesis via de novo pathway (pyrimidine metabolism) in Shouchella clausii (strain KSM-K16) (Alkalihalobacillus clausii).
